Type: protein
Organism: Homo sapiens

Targets:
[this protein] up-regulates ROS (stimulus). PMID 17237347
[this protein] up-regulates the quantity of superoxide (small molecule) by chemical modification. PMID 17237347

Regulator: NOX3
Identifier: Q9HBY0
Protein name: NADPH oxidase 3